rspo1 (ZFIN:ZDB-GENE-040718-44)
Organism: Danio rerio
Type: Gene Ontology causal activity model

Annotated activities:
- rspo1 acts causally upstream of or within angiogenesis [genetic interaction: PMID 22007135]
- rspo1 acts causally upstream of or within vascular endothelial growth factor receptor signaling pathway [genetic interaction: PMID 22007135]
- rspo1 acts causally upstream of or within hematopoietic stem cell differentiation [mutant phenotype: PMID 28087636]
Other statements:
- rspo1 (located in Golgi apparatus) [direct assay: PMID 20349143]
- rspo1 (located in cytosol) [direct assay: PMID 20349143]